octopamine biosynthesis (MetaCyc pathway)

2 reactions in ModelSEED biochemistry, ordered through shared intermediates.

1. H+ + L-Tyrosine => CO2 + Tyramine
  L-tyrosine carboxy-lyase (tyramine-forming), rxn00529; EC 4.1.1.25, 4.1.1.28
2. H2O + Octopamine => O2 + L-Ascorbate + H+ + Tyramine
  unnamed reaction, rxn43003; EC 1.14.17.-

Classes: Amine and Polyamine Biosynthesis